folliculin-interacting protein 2
KEGG ortholog K20401
Symbol: FNIP2

Pathways:
mTOR signaling pathway (map04150)

Genes in model organisms:
Homo sapiens (human): FNIP2
Mus musculus (house mouse): Fnip2
Drosophila melanogaster (fruit fly): CG3764
Caenorhabditis elegans (nematode): fnip-2
Rattus norvegicus (rat): Fnip2
Danio rerio (zebrafish): fnip2

References:
Hasumi H et al. Identification and characterization of a novel folliculin-interacting protein FNIP2. Gene 415:60-7 (2008) PMID:18403135
